Left side:
- adenosine (inside): CHEBI:16335; formula C10H13N5O4, charge 0; SMILES Nc1ncnc2c1ncn2[C@@H]1O[C@H](CO)[C@@H](O)[C@H]1O
- H(+) [hydron] (inside): CHEBI:15378; formula H, charge 1; SMILES [H+]
Right side:
- adenosine (outside): CHEBI:16335; formula C10H13N5O4, charge 0; SMILES Nc1ncnc2c1ncn2[C@@H]1O[C@H](CO)[C@@H](O)[C@H]1O
- H(+) [hydron] (outside): CHEBI:15378; formula H, charge 1; SMILES [H+]
Reaction SMILES (left to right): NC1=C2N=CN([C@@H]3O[C@H](CO)[C@@H](O)[C@H]3O)C2=NC=N1.[H+]>>NC1=C2N=CN([C@@H]3O[C@H](CO)[C@@H](O)[C@H]3O)C2=NC=N1.[H+]
Status: approved, transport across a membrane, chemically balanced.

Enzymes curated in Swiss-Prot (5 proteins, 3 organisms):
- Escherichia coli (strain K12): nupC, Nucleoside permease NupC (P0AFF2; experimental; PMID:14668133); nupG, Nucleoside permease NupG (P0AFF4; experimental; PMID:15513740, PMID:374403)
- Leishmania donovani: NT1.2, Nucleoside transporter 1.2 (O76269; experimental; PMID:12835315, PMID:9707568); NT1.1, Nucleoside transporter 1.1 (O76343; experimental; PMID:12835315, PMID:9707568)
- Escherichia coli O6:H1 (strain CFT073 / ATCC 700928 / UPEC): nupC, Nucleoside permease NupC (P0AFF3; by similarity)

Literature: PMID:14668133, PMID:15513740

These participants make up RHEA:29987: adenosine(in) + H(+)(in) = adenosine(out) + H(+)(out)
Cross-references: EcoCyc TRANS-RXN-108A; MetaCyc TRANS-RXN-108A
